RHEA:74119: delphinidin + UDP-alpha-D-galactose = delphinidin 3-O-beta-D-galactoside + UDP + H(+)

Left side:
- delphinidin [delphinidin(1−)]: CHEBI:144775; formula C15H9O7, charge -1; SMILES [O-]c1cc2c([O-])cc(O)cc2[o+]c1-c1cc(O)c(O)c(O)c1
- UDP-alpha-D-galactose [UDP-α-D-galactose(2−)]: CHEBI:66914; formula C15H22N2O17P2, charge -2; SMILES O=c1ccn([C@@H]2O[C@H](COP(=O)([O-])OP(=O)([O-])O[C@H]3O[C@H](CO)[C@H](O)[C@H](O)[C@H]3O)[C@@H](O)[C@H]2O)c(=O)[nH]1
Right side:
- delphinidin 3-O-beta-D-galactoside [delphinidin 3-O-β-D-galactoside(1−)]: CHEBI:193097; formula C21H19O12, charge -1; SMILES [O-]c1cc([O-])c2cc(O[C@@H]3O[C@H](CO)[C@H](O)[C@H](O)[C@H]3O)c(-c3cc(O)c(O)c(O)c3)[o+]c2c1
- UDP [UDP(3−)]: CHEBI:58223; formula C9H11N2O12P2, charge -3; SMILES O=c1ccn([C@@H]2O[C@H](COP(=O)([O-])OP(=O)([O-])[O-])[C@@H](O)[C@H]2O)c(=O)[nH]1
- H(+) [hydron]: CHEBI:15378; formula H, charge 1; SMILES [H+]
Reaction SMILES (left to right): [O-]C1=CC2=C([O-])/C=C(O)\C=C\2[O+]=C1C1=CC(O)=C(O)C(O)=C1.O=C1C=CN([C@@H]2O[C@H](COP(=O)([O-])OP(=O)([O-])O[C@H]3O[C@H](CO)[C@H](O)[C@H](O)[C@H]3O)[C@@H](O)[C@H]2O)C(=O)N1>>[O-]C1=C/C([O-])=C2/C=C(O[C@@H]3O[C@H](CO)[C@H](O)[C@H](O)[C@H]3O)C(C3=CC(O)=C(O)C(O)=C3)=[O+]/C2=C\1.O=C1C=CN([C@@H]2O[C@H](COP(=O)([O-])OP(=O)([O-])[O-])[C@@H](O)[C@H]2O)C(=O)N1.[H+]
Status: approved, chemically balanced.
Specific form of: an anthocyanidin + UDP-alpha-D-galactose = an anthocyanidin 3-O-beta-D-galactoside + UDP (RHEA:74115)

Enzymes curated in Swiss-Prot (2 proteins, 1 organisms):
- Rhododendron delavayi (Rhododendron) (Rhododendron arboreum subsp. delavayi): 3GT1, Anthocyanidin 3-O-galactosyltransferase 3GT1 (P0DO58; physiological direction left-to-right; experimental; PMID:35651780); 3GT6, Anthocyanidin 3-O-galactosyltransferase 3GT6 (P0DO59; physiological direction left-to-right; experimental; PMID:35651780)

Literature: PMID:35651780
